Pathway: protein lipoylation via endogenous pathway
Organism: Gluconobacter oxydans (strain 621H) (Gluconobacter suboxydans)

Class: Protein modification

Sub-pathway: protein N(6)-(lipoyl)lysine from octanoyl-[acyl-carrier-protein]
Step 1 of 2: Octanoyltransferase, gene lipB (GOX0046), UniProt Q5FUX5, EC 2.3.1.181
  octanoyl-[ACP] + L-lysyl-[protein] = N(6)-octanoyl-L-lysyl-[protein] + holo-[ACP] + H(+) [RHEA:17665]
  Location: Cytoplasm
  Function: Catalyzes the transfer of endogenously produced octanoic acid from octanoyl-acyl-carrier-protein onto the lipoyl domains of lipoate-dependent enzymes. Lipoyl-ACP can also act as a substrate although octanoyl-ACP is likely to be the physiological substrate.
  Evidence for the pathway: by sequence model
Step 2 of 2: Lipoyl synthase, gene lipA (GOX2293), UniProt Q5FNM1, EC 2.8.1.8
  [[Fe-S] cluster scaffold protein carrying a second [4Fe-4S](2+) cluster] + N(6)-octanoyl-L-lysyl-[protein] + 2 oxidized [2Fe-2S]-[ferredoxin] + 2 S-adenosyl-L-methionine + 4 H(+) = [[Fe-S] cluster scaffold protein] + N(6)-[(R)-dihydrolipoyl]-L-lysyl-[protein] + 4 Fe(3+) + 2 hydrogen sulfide + 2 5'-deoxyadenosine + 2 L-methionine + 2 reduced [2Fe-2S]-[ferredoxin] [RHEA:16585]
  Cofactors: [4Fe-4S] cluster
  Location: Cytoplasm
  Function: Catalyzes the radical-mediated insertion of two sulfur atoms into the C-6 and C-8 positions of the octanoyl moiety bound to the lipoyl domains of lipoate-dependent enzymes, thereby converting the octanoylated domains into lipoylated derivatives.
  Evidence for the pathway: by sequence model
